Reaction: reduced 2[4Fe-4S]-[ferredoxin] (MNXM1089883) + benzoyl-CoA (MNXM1363941) + 2 ATP (MNXM3) + 2 H2O (WATER) = oxidized 2[4Fe-4S]-[ferredoxin] (MNXM1089884) + cyclohexa-1,5-diene-1-carbonyl-CoA (MNXM1657) + 2 ADP (MNXM40333) + 2 phosphate (MNXM9)
Not balanced or not checked.
Compounds:
- reduced 2[4Fe-4S]-[ferredoxin] (MNXM1089883; rheaG:10002)
- benzoyl-CoA (MNXM1363941; chebi:57369), C28H36N7O17P3S, charge -4, SMILES CC(C)(COP(=O)([O-])OP(=O)([O-])OC[C@H]1O[C@@H](N2C=NC3=C2N=CN=C3N)[C@H](O)[C@@H]1OP(=O)([O-])[O-])[C@@H](O)C(=O)NCCC(=O)NCCSC(=O)C1=CC=CC=C1
- ATP (MNXM3; chebi:30616), C10H12N5O13P3, charge -4, SMILES NC1=NC=NC2=C1N=CN2[C@@H]1O[C@H](COP(=O)([O-])OP(=O)([O-])OP(=O)([O-])[O-])[C@@H](O)[C@H]1O
- H2O (WATER; mnx:WATER), H2O, charge 0, SMILES [H]O[H]
- oxidized 2[4Fe-4S]-[ferredoxin] (MNXM1089884; rheaG:10004)
- cyclohexa-1,5-diene-1-carbonyl-CoA (MNXM1657; chebi:57374), C28H38N7O17P3S, charge -4, SMILES CC(C)(COP(=O)([O-])OP(=O)([O-])OC[C@H]1O[C@@H](N2C=NC3=C2N=CN=C3N)[C@H](O)[C@@H]1OP(=O)([O-])[O-])[C@@H](O)C(=O)NCCC(=O)NCCSC(=O)C1=CCCC=C1
- ADP (MNXM40333; chebi:456216), C10H12N5O10P2, charge -3, SMILES NC1=NC=NC2=C1N=CN2[C@@H]1O[C@H](COP(=O)([O-])OP(=O)([O-])[O-])[C@@H](O)[C@H]1O
- phosphate (MNXM9; chebi:43474), HO4P, charge -2, SMILES [H]OP(=O)([O-])[O-]

The same reaction in each source database:
- Rhea: cyclohexa-1,5-diene-1-carbonyl-CoA + oxidized 2[4Fe-4S]-[ferredoxin] + 2 ADP + 2 phosphate = reduced 2[4Fe-4S]-[ferredoxin] + benzoyl-CoA + 2 ATP + 2 H2O

Names: benzoyl-CoA reductase
EC numbers: 1.3.7.8 (benzoyl-CoA reductase)
Source identifiers: Rhea 30199
MetaNetX MNXR166634
